Text mining of the figure suggests these Homo sapiens genes: NOX1, RAC1, GSK3B, APC, CTNNB1, CCND1

Caption: Redox regulation of Wnt/β-catenin signaling pathway and lipid peroxidation. Lipid peroxidation-generated HNE promotes cox-2 expression which induce APC mutation or loss, and the APC loss subsequently inhibit β-catenin degradation that contribute to β-catenin nucleus translocation and targeted genes transcription. Wnt/β-catenin activation aggrandizes Nox1-produced ROS which in turn triggers the dissociation between NRX and Dv1, then dissociated Dv1 suppresses APC expression which results in β-catenin nucleus translocation and targeted genes transcription.
Paper: Redox Imbalance in the Development of Colorectal Cancer. Hao Liu, et al. J Cancer. 2017;8(9):1586-1597. PMC5535714, F3
Pathway figure: Redox regulation of Wnt/Beta-catenin signaling pathway and lipid peroxidation
